Pathway: urea degradation
Organism: Prochlorococcus marinus (strain AS9601)

Class: Nitrogen metabolism

Sub-pathway: CO(2) and NH(3) from urea (urease route)
Step 1 of 1: Urease subunit gamma, gene ureA (A9601_08931), UniProt A2BQW6, EC 3.5.1.5
  urea + 2 H2O + H(+) = hydrogencarbonate + 2 NH4(+) [RHEA:20557]
  Location: Cytoplasm
  Evidence for the pathway: by sequence model
Step 1 of 1: Urease subunit beta, gene ureB (A9601_08941), UniProt A2BQW7, EC 3.5.1.5
  urea + 2 H2O + H(+) = hydrogencarbonate + 2 NH4(+) [RHEA:20557]
  Location: Cytoplasm
  Evidence for the pathway: by sequence model
Step 1 of 1: Urease subunit alpha, gene ureC (A9601_08951), UniProt A2BQW8, EC 3.5.1.5
  urea + 2 H2O + H(+) = hydrogencarbonate + 2 NH4(+) [RHEA:20557]
  Cofactors: Ni cation
  Location: Cytoplasm
  Evidence for the pathway: by sequence model
